Regulon: YdcR regulon
Species: Ralstonia eutropha H16
Database: RegPrecise 3
Regulator family: GntR/MocR
Regulator locus tag: H16_A1589
Regulog: YdcR - Ralstonia
Regulator type: Transcription factor
Size: 6 genes in 2 operons
Method: comparative genomics reconstruction; positions are relative to the first gene's start codon

Regulated operons:
Operon PF01654-PF02322-h16_B1175
  Site: AACTGATACGGTATT-(9)-AGGTGATGCTGTTCG at -307 (score 8.6)
  PF01654 (H16_B1177): Cytochrome d ubiquinol oxidase subunit I (EC 1.10.3.-)
  PF02322 (H16_B1176): Cytochrome d ubiquinol oxidase subunit II (EC 1.10.3.-)
  h16_B1175 (H16_B1175): conserved hypothetical protein; Cytochrome bd ubiquinol oxidase associated sequence
Operon h16_A1590-COG3258-h16_A1592
  Site: AACTGATACGTAAAA-(9)-ATCTGATGCTGTTAT at -100 (score 8.9)
  h16_A1590 (H16_A1590): putative three-component membrane-bound alcohol deshydrogenase, subunit III (AdhS)
  COG3258 (H16_A1591): Putative diheme cytochrome c-553
  h16_A1592 (H16_A1592): putative three-component membrane-bound alcohol deshydrogenase
